Adenosylcobalamin biosynthesis in Burkholderia lata (strain ATCC 17760 / DSM 23089 / LMG 22485 / NCIMB 9086 / R18194 / 383)

Class: Cofactor biosynthesis

Sub-pathway: cob(II)yrinate a,c-diamide from sirohydrochlorin (anaerobic route)
Step 6 of 10: Cobalt-precorrin-5B C(1)-methyltransferase, gene cbiD (Bcep18194_A4827), UniProt Q39GJ4, EC 2.1.1.195
  Co-precorrin-5B + S-adenosyl-L-methionine = Co-precorrin-6A + S-adenosyl-L-homocysteine [RHEA:26285]
  Evidence for the pathway: by sequence model
